# Gb4-Cer
KEGG glycan G06503
Also called: (Gal)2 (GalNAc)1 (Glc)1 (Cer)1

## Properties
* Mass: 689.6 (Cer)
* Composition: (Gal)2 (GalNAc)1 (Glc)1 (Cer)1

## Cross-references
* CCSD
* GlyTouCan: G54429MF
* JCGGDB: JCGG-STR027153
